Regulator: Glycine cleavage system
Type: complex
Organism: Homo sapiens
Identifier: SIGNOR-C437
Members: DLD, GLDC, GCSH, AMT

Targets:
Glycine cleavage system (complex) up-regulates the quantity of (6R)-5,10-methylenetetrahydrofolate(2-) (small molecule) by chemical modification. PMID 16051266
Glycine cleavage system (complex) up-regulates the quantity of carbon dioxide (small molecule) by chemical modification. PMID 16051266
Glycine cleavage system (complex) down-regulates the quantity of glycine (small molecule) by chemical modification. PMID 16051266